Drug: Vipadenant (USAN/INN)
KEGG drug D09991

## Properties
* Formula: C16H15N7O
* Exact mass: 321.1338
* Mol weight: 321.34

## Efficacy
* Antiparkinsonian, Adenosine A2A receptor antagonist

## Targets
* ADORA2A

## Pathways of the targets
* Neuroactive ligand-receptor interaction (hsa04080)

## Classification
* Target-based classification of drugs > G Protein-coupled receptors > Rhodopsin family > Adenosine > ADORA2A

## Comment
* Treatment of Parkinson's disease

## Cross-references
* CAS: 442908-10-3
* PubChem: 135626712
* PDB-CCD: 9XT[PDBj]
* LigandBox: D09991
